MNXR161233: Phospholipid: diacylglycerol acyltransferase (16:1(9Z)/20:5(5Z,8Z,11Z,14Z,17Z)/20:4(5Z,8Z,11Z,14Z))

Reaction: 1,2-Diacyl-sn-glycerol(16:1(9Z)/20:5(5Z,8Z,11Z,14Z,17Z)) (MNXM1091529) + Phosphatidylcholine(18:1(9Z)/20:4(5Z,8Z,11Z,14Z)) (MNXM1093772) = 1-18:1(9Z)-2-lysophosphatidylcholine (MNXM1091652) + Triacylglycerol (16:1(9Z)/20:5(5Z,8Z,11Z,14Z,17Z)/20:4(5Z,8Z,11Z,14Z)) (MNXM1094209)
Not balanced or not checked.
Compounds:
- 1,2-Diacyl-sn-glycerol(16:1(9Z)/20:5(5Z,8Z,11Z,14Z,17Z)) (MNXM1091529; biggM:12dgr1619Z205n3)
- Phosphatidylcholine(18:1(9Z)/20:4(5Z,8Z,11Z,14Z)) (MNXM1093772; biggM:pc1819Z204n6)
- 1-18:1(9Z)-2-lysophosphatidylcholine (MNXM1091652; biggM:1agpc181)
- Triacylglycerol (16:1(9Z)/20:5(5Z,8Z,11Z,14Z,17Z)/20:4(5Z,8Z,11Z,14Z)) (MNXM1094209; biggM:tag1619Z205n3204n6)

The same reaction in each source database:
- BiGG PLDAGAT_HDE_EPA_ARA_PC_6_c (Phospholipid: diacylglycerol acyltransferase (16:1(9Z)/20:5(5Z,8Z,11Z,14Z,17Z)/20:4(5Z,8Z,11Z,14Z))): 1-18:1(9Z)-2-lysophosphatidylcholine + Triacylglycerol (16:1(9Z)/20:5(5Z,8Z,11Z,14Z,17Z)/20:4(5Z,8Z,11Z,14Z)) = 1,2-Diacyl-sn-glycerol(16:1(9Z)/20:5(5Z,8Z,11Z,14Z,17Z)) + Phosphatidylcholine(18:1(9Z)/20:4(5Z,8Z,11Z,14Z))
